Organism: Homo sapiens
Source: CancerSEA, state

Members (90):
- ACTA2, ANLN, BGN, BRCA1, CAMK2N1, CCN2, CD44, CDH11, CDH2, CENPA, COL1A1, COL1A2, COL3A1, COL4A1, COL5A2, COL6A2, CTSB, CXCL6, DAB2, DCK, DDR2, ECM1, EFNA1, ENC1, ENOPH1, EPB41L5, ERG, FAP, FBLN2, FBLN5, FBN1, FGF8, FN1, FOXC2, FSTL1, GAS1, GSC, HAS2, HEY1, HEY2, HIF1A, HMMR, HTRA1, IGFBP4, ITGAV, LEF1, LOXL2, LUM, MCM3, MCM7
- MKI67, MMP1, MMP14, MMP2, MYL9, NR2F1, NT5E, ODC1, OLFM1, ORC6, PCOLCE, PDGFRA, PLAUR, PLK4, POSTN, PPIC, PRRX1, PTX3, RBL1, RGS4, S100A4, SDC1, SDCBP, SERPINH1, SNAI1, SPOCK1, TAGLN, TGFBR1, TGFBR3, TIMP1, TMEM100, TNC, TUBA1A, TUBB3, TWIST1, VCAN, VIM, WNT16, WNT2, WNT5A

Category: EMT